rplL regulon
Bacillus subtilis 168, SubtiWiki

ribosomal protein L12 (bL12)

Regulator gene: ribosomal protein L12 (BL9)
Function: translation
Locus: BSU_01050

Repressed targets (2):
Operon rplJ-rplL
  - rplJ (BSU_01040), ribosomal protein L10 (uL10): termination
  - rplL (BSU_01050), ribosomal protein L12 (bL12): termination
